Caption: Brain-Specific Biochemical Pathways Connecting Folate and Choline MetabolismDuring the conversion of S-adenosyl-methionine (SAM) to S-adenosyl-homocysteine (SAH), a methyl group (-CH3) is released. This conversion is the key methyl donor for most methylation reactions. SAM is regenerated by the methylation of homocysteine to methionine. This reaction is mediated mainly by the methyl-tetrahydrofolate (MTHF) to tetrahydrofolate (THF) conversion. Alternatively, the conversion of choline to dimethylglycine can deliver the required methyl group to regenerate SAM. In the case of folate deficiency, SAM is regenerated mainly by the choline-oxidation pathway, leading to a secondary choline deficiency. At equilibrium, more than 90% of the cellular choline and myo-inositol are anchored in membranes in the form of phosphatidylcholine (PCh) and phosphatidylinositol (PI). However, choline and inositol can be released from their membrane anchor and supplied to the cytoplasmic compartment. Thus, choline deficiency can result in reduced membrane content of phosphtidylcholine (PCh) and might also influence the amount of other phospholipids, such as phosphatidylinositol (PI). During brain development, in particular during myelin formation, the choline demand for the synthesis of phosphatidylcholine (PCh) and sphingomyelin (SM) is very high, and choline deficiency ultimately results in disturbed myelination that may affect the amount and composition of myelin. Note that only free, non-membrane-bound choline (and other trimethylamine compounds, such as phosphocholine and glycerophosphocholine) and free myo-inositol can be detected by proton MRS (C–3E).
Paper: Folate Receptor Alpha Defect Causes Cerebral Folate Transport Deficiency: A Treatable Neurodegenerative Disorder Associated with Disturbed Myelin Metabolism. Robert Steinfeld, et al. Am J Hum Genet. 2009 Sep 11;85(3):354-363. PMC2771535, F5
Pathway figure: Brain-Specific Biochemical Pathways Connecting Folate and Choline MetabolismDuring the conversion of S-adenosyl-methionine (SAM) to S-adenosyl-homocysteine (SAH), a methyl group (-CH3) is released
